Tbc1d1: innate immunity interactions
Curated in InnateDB. Organism: Mus musculus.

Phosphorylation of Tbc1d1 by PRKAA1 (phosphorylation reaction; PRKAA1 as enzyme, Tbc1d1 as enzyme target). protein kinase assay, PMID 18276596
Phosphorylation of Tbc1d1 by AKT2 (phosphorylation reaction; AKT2 as enzyme, Tbc1d1 as enzyme target). protein kinase assay, PMID 18276596